Yersinia YopT to ITGA/B-RhoGEF-RhoA signaling pathway
KEGG network element N01098, Homo sapiens
Type: Pathogen

[Definition]
YopT -| RHOA

[Steps]
1. YopT (yopT) inhibits RHOA.

[Perturbants]
- K08599 (YopT)  yopT; YopT peptidase

[Genes]
- RHOA; ras homolog family member A (GeneID 387)

[Network maps]
- Yersinia (nt06183)

[Pathways]
- Yersinia infection (hsa05135)

[Diseases]
- Plague (H00297)
- Yersiniosis (H00298)

[References]
- Zumbihl R et al. The cytotoxin YopT of Yersinia enterocolitica induces modification and cellular redistribution of the small GTP-binding protein RhoA. J Biol Chem 274:29289-93 (1999) doi:10.1074/jbc.274.41.29289
- Aepfelbacher M et al. Characterization of YopT effects on Rho GTPases in Yersinia enterocolitica-infected cells. J Biol Chem 278:33217-23 (2003) doi:10.1074/jbc.M303349200
- Fueller F and Schmidt G. The polybasic region of Rho GTPases defines the cleavage by Yersinia enterocolitica outer protein T (YopT). Protein Sci 17:1456-62 (2008) doi:10.1110/ps.035386.108
